CELE_K08B12.1, Protein K08B12.1 (Caenorhabditis elegans)
========================================================

Lipid-related gene in the LIPID MAPS Proteome Database (LMP008271). Gene ID 179014. UniProt O01584.

Synonyms: CELE_K08B12.1
GO function: hydrolase activity (IEA)
GO process: lipid metabolic process (IEA)
Domains: Alpha/Beta hydrolase fold; Fungal lipase-like domain